Organism: Sorghum bicolor (Sorghum) (Sorghum vulgare)

Member: Probable fatty acid desaturase DES1, gene DES1, UniProt A3F5L2
  Location: Membrane; Multi-pass membrane protein
  Evidence for the pathway: curator inference
Member: Fatty acid desaturase DES2, gene DES2 (Sb04g029900), UniProt A3F5L3, EC 1.14.19.-
  Location: Membrane; Multi-pass membrane protein
  Function: Delta(12) fatty acid desaturase converting palmitoleic acid (16:1(9)) to hexadecadienoic acid (16:2(9,12)). No detectable Delta(12)linoleate desaturase activity. Involved in the biosynthesis of the aliphatic side chain of sorgoleone, a phytotoxic secondary metabolite playing a direct role in allelopathic interactions.
  Evidence for the pathway: curator inference
Member: Fatty acid desaturase DES3, gene DES3 (Sb05g000390), UniProt Q594P3, EC 1.14.19.13
  (9Z,12Z)-hexadecadienoyl-CoA + AH2 + O2 = (9Z,12Z,15Z)-hexadecatrienoyl-CoA + A + 2 H2O [RHEA:37599] PMID:17178719
  Location: Membrane; Multi-pass membrane protein
  Evidence for the pathway: curator inference

Pathway: polyunsaturated fatty acid biosynthesis (lipid metabolism) in Sorghum bicolor (Sorghum) (Sorghum vulgare).
